MNXR183060: reaction in the MetaNetX namespace

Reaction: UDP (MNXM1102128) + nLc6Cer (MNXM4137) = UDP-alpha-D-galactose (MNXM1104754) + nLc5Cer (MNXM64809)
Not balanced or not checked.

The same reaction in each source database:
- ModelSEED rxn39593: UDP-galactose + nLc5Cer = UDP + nLc6Cer
